Pathway figure: Proposed pathway for the synthesis of C20-C20 diether lipids in M
Paper: Cold Adaptation in the Antarctic Archaeon Methanococcoides burtonii Involves Membrane Lipid Unsaturation. David S. Nichols, et al. J Bacteriol. 2004 Dec;186(24):8508-8515. PMC532414, F5

Caption: Proposed pathway for the synthesis of C20-C20 diether lipids in M. burtonii. Enzymes are boxed, and metabolites are shown without boxes. Shown are proteins detected from the expressed proteome (black boxes), gene products identified from the M. burtonii genome (grey boxes), and gene products in the pathway not identified in the draft genome (open boxes). Abbreviations used are as follows: 3-hydroxy-3-methylglutaryl-CoA (HMG-CoA), phosphate (P), isopentenyl diphosphate (IPP), dimethylallyl diphosphate (DMAPP), geranyl diphosphate (GPP), farnesyl diphosphate (FPP), geranylgeranyl diphosphate (GGPP), geranylgeranylglyceryl phosphate (GGGP), digeranylgeranylglyceryl phosphate (DGGGP), glycerol-1-phosphate (G-1-P). Gene identification numbers (contig number[lowem]gene number) are as follows: acetoacetyl-CoA thiolase (69_2078), HMG-CoA synthase (69_2077), HMG-CoA reductase (68_1665), mevalonate kinase (48_216), diphosphomevalonate decarboxylase (66_1376), IPP isomerase (48_218), GGPP synthase (65_1217), FPP synthase (66_1469), G-1-P dehydrogenase (68_1720), GGGP synthase (63_1054), myo-inositol-1 phosphate synthase (48_170), CDP-diacyl-G-3-P transferase (70_2290), CDP-diacyl-inositol transferase (69_2036).
